L-arginine biosynthesis in Arabidopsis thaliana (Mouse-ear cress)

Class: Amino-acid biosynthesis

Sub-pathway: L-ornithine and N-acetyl-L-glutamate from L-glutamate and N(2)-acetyl-L-ornithine (cyclic)
Step 1 of 1: Arginine biosynthesis bifunctional protein ArgJ, chloroplastic, gene At2g37500, UniProt Q9ZUR7, EC 2.3.1.35, 2.3.1.1
  N(2)-acetyl-L-ornithine + L-glutamate = N-acetyl-L-glutamate + L-ornithine [RHEA:15349]
  L-glutamate + acetyl-CoA = N-acetyl-L-glutamate + CoA + H(+) [RHEA:24292]
  Location: Plastid, chloroplast
  Evidence for the pathway: by sequence model

Sub-pathway: L-ornithine from N(2)-acetyl-L-ornithine (linear)
Step 1 of 1: Acetylornithine deacetylase, gene At4g17830, UniProt Q9C5C4, EC 3.5.1.16
  N(2)-acetyl-L-ornithine + H2O = L-ornithine + acetate [RHEA:15941]
  Cofactors: Zn(2+), Co(2+)

Sub-pathway: N(2)-acetyl-L-ornithine from L-glutamate
Step 1 of 4: Arginine biosynthesis bifunctional protein ArgJ, chloroplastic, gene At2g37500, UniProt Q9ZUR7, EC 2.3.1.35, 2.3.1.1
  N(2)-acetyl-L-ornithine + L-glutamate = N-acetyl-L-glutamate + L-ornithine [RHEA:15349]
  L-glutamate + acetyl-CoA = N-acetyl-L-glutamate + CoA + H(+) [RHEA:24292]
  Location: Plastid, chloroplast
  Function: Catalyzes two activities which are involved in the cyclic version of arginine biosynthesis: the synthesis of acetylglutamate from glutamate and acetyl-CoA, and of ornithine by transacetylation between acetylornithine and glutamate.
  Evidence for the pathway: by sequence model
Step 1 of 4: Probable amino-acid acetyltransferase NAGS1, chloroplastic, gene NAGS1 (At2g22910), UniProt Q84JF4, EC 2.3.1.1
  L-glutamate + acetyl-CoA = N-acetyl-L-glutamate + CoA + H(+) [RHEA:24292]
  Location: Plastid, chloroplast
Step 1 of 4: Probable amino-acid acetyltransferase NAGS2, chloroplastic, gene NAGS2 (At4g37670), UniProt B5X4Z4, EC 2.3.1.1
  L-glutamate + acetyl-CoA = N-acetyl-L-glutamate + CoA + H(+) [RHEA:24292]
  Location: Plastid, chloroplast
  Function: N-acetylglutamate synthase involved in arginine biosynthesis.
Step 2 of 4: Acetylglutamate kinase, chloroplastic, gene NAGK (At3g57560), UniProt Q9SCL7, EC 2.7.2.8
  N-acetyl-L-glutamate + ATP => N-acetyl-L-glutamyl 5-phosphate + ADP [RHEA:14629] PMID:16377628
  Regulation: Inhibited by arginine. Inhibition is relieved by binding to GLB1.
  Location: Plastid, chloroplast stroma
  Function: Involved in the arginine biosynthetic pathway via the intermediate compound ornithine.
  Evidence for the pathway: curator inference (PMID:17913711)
Step 3 of 4: Probable N-acetyl-gamma-glutamyl-phosphate reductase, chloroplastic, gene At2g19940, UniProt Q93Z70, EC 1.2.1.38
  N-acetyl-L-glutamate 5-semialdehyde + phosphate + NADP(+) = N-acetyl-L-glutamyl 5-phosphate + NADPH + H(+) [RHEA:21588]
  Location: Plastid, chloroplast
Step 4 of 4: Acetylornithine aminotransferase, chloroplastic/mitochondrial, gene WIN1 (At1g80600), UniProt Q9M8M7, EC 2.6.1.11
  N(2)-acetyl-L-ornithine + 2-oxoglutarate = N-acetyl-L-glutamate 5-semialdehyde + L-glutamate [RHEA:18049]
  Cofactors: pyridoxal 5'-phosphate
  Location: Plastid, chloroplast. Mitochondrion
  Function: Involved in the biosynthesis of citrulline (By similarity). Essential gene that modulates defense response to pathogenic bacteria, conferring susceptibility and repressing salicylic acid (SA) accumulation.

Sub-pathway: carbamoyl phosphate from bicarbonate
Step 1 of 1: Carbamoyl phosphate synthase small chain, chloroplastic, gene CARA (At3g27740), UniProt Q9LVW7, EC 6.3.5.5
  carbamoyl phosphate + L-glutamate + 2 ADP + phosphate + 2 H(+) => hydrogencarbonate + L-glutamine + 2 ATP + H2O [RHEA:18633] PMID:21265888
  L-glutamine + H2O = L-glutamate + NH4(+) [RHEA:15889]
  Location: Plastid, chloroplast
Step 1 of 1: Carbamoyl phosphate synthase arginine-specific large chain, chloroplastic, gene CARB (At1g29900), UniProt Q42601, EC 6.3.4.16, 6.3.5.5
  carbamoyl phosphate + L-glutamate + 2 ADP + phosphate + 2 H(+) => hydrogencarbonate + L-glutamine + 2 ATP + H2O [RHEA:18633] PMID:21265888
  hydrogencarbonate + NH4(+) + 2 ATP = carbamoyl phosphate + 2 ADP + phosphate + 2 H(+) [RHEA:18029]
  Cofactors: Mg(2+), Mn(2+)
  Location: Plastid, chloroplast
  Function: Large subunit of the arginine-specific carbamoyl phosphate synthase (CPSase). CPSase catalyzes the formation of carbamoyl phosphate from the ammonia moiety of glutamine, hydrogencarbonate, and phosphate donated by ATP, constituting the first step of 2 biosynthetic pathways, one leading to arginine and/or urea and the other to pyrimidine nucleotides. The large subunit (synthetase) binds the substrates ammonia (free or transferred from glutamine from the small subunit), hydrogencarbonate and ATP and carries out an ATP-coupled ligase reaction, activating hydrogencarbonate by forming carboxy phosphate which reacts with ammonia to form carbamoyl phosphate. Required for mesophyll development.
  Evidence for the pathway: by similarity

Sub-pathway: L-arginine from L-ornithine and carbamoyl phosphate
Step 2 of 3: Argininosuccinate synthase, chloroplastic, gene At4g24830, UniProt Q9SZX3, EC 6.3.4.5
  L-citrulline + L-aspartate + ATP = 2-(N(omega)-L-arginino)succinate + AMP + diphosphate + H(+) [RHEA:10932]
  Location: Plastid, chloroplast
Step 3 of 3: Argininosuccinate lyase, chloroplastic, gene At5g10920, UniProt Q9LEU8, EC 4.3.2.1
  2-(N(omega)-L-arginino)succinate = fumarate + L-arginine [RHEA:24020]
  Location: Plastid, chloroplast
